SynGO synapse annotation of Rela
GO-CAM causal activity model. Organism: Rattus norvegicus.
Rationale: Authors use electrophoretic mobility shift assays (EMSAs) to detect the presence of kB-DNA-binding activities in the rat brain and rat synaptosomal preparations. They used a 32P-oligonucleoutide containing an NF-kB binding motif which was incubated with cell extracts and subjected to electrophoresis after the binding reaction to detect changes in motility. kB-binding activity was found in synaptosomal fractions with, but also without though less, treatment with DOC, which reveals latent kB-binding activities sequestered by IkB proteins. Previously, authors have described that p65/RelA complexes are responsible for kB-binding activities found in rat brain since incubation the IkB protein MAD3, which inhibits DNA-binding complexes containing p65 abolished the binding activities. The same effect was found when they used an antibody against the N terminus of p65, which also prevented DOC-activated complexes.. Experimental description: From M&M: -Male Wistar rats were used for preparation of tissue extracts, subcellular fractionation of brain and im- munofluorescence staining of cryosections. -The labeled DNA probe was a double- stranded oligonucleotide containing the NF-KB binding motif from the mouse K light chain enhancer (Promega).

Annotated activities:
1. activity of Rela [cell fractionation, immunodetection assay, pharmacological assay, qualitative western immunoblotting: PMID 8297787]
   occurs in: synapse (part of cerebral cortex) [PMID 8297787]

Gene products: Rela